Module: NADH:ubiquinone oxidoreductase, mitochondria
KEGG module M00142
Class: Pathway modules > Energy metabolism > ATP synthesis

Reaction steps:
Step 1: Ubiquinone + NADH + H+ => Ubiquinol + NAD+. Ubiquinone + NADH + H+ + 4 H+ <=> Ubiquinol + NAD+ + 4 H+ (R11945, EC 7.1.1.2); catalysed by NADH-ubiquinone oxidoreductase chain 1 (ND1, K03878), NADH-ubiquinone oxidoreductase chain 2 (ND2, K03879), NADH-ubiquinone oxidoreductase chain 3 (ND3, K03880), NADH-ubiquinone oxidoreductase chain 4 (ND4, K03881), NADH-ubiquinone oxidoreductase chain 4L (ND4L, K03882), NADH-ubiquinone oxidoreductase chain 5 (ND5, K03883), NADH-ubiquinone oxidoreductase chain 6 (ND6, K03884). Genes: human MT-ND1, MT-ND2, MT-ND3, MT-ND4, MT-ND4L, MT-ND5, MT-ND6; Arabidopsis AT2G07785, nad1, AT2G07689, nad2, AT2G07751, nad3, nad4, nad4L, nad5, nad6.

Required orthologs, block by block:
Step 1: complex of NADH-ubiquinone oxidoreductase chain 1 (ND1, K03878) + NADH-ubiquinone oxidoreductase chain 2 (ND2, K03879) + NADH-ubiquinone oxidoreductase chain 3 (ND3, K03880) + NADH-ubiquinone oxidoreductase chain 4 (ND4, K03881) + NADH-ubiquinone oxidoreductase chain 4L (ND4L, K03882) + NADH-ubiquinone oxidoreductase chain 5 (ND5, K03883) + NADH-ubiquinone oxidoreductase chain 6 (ND6, K03884)

Logical definition:
K03878+K03879+K03880+K03881+K03882+K03883+K03884

Pathways:
* Oxidative phosphorylation (map00190)
* Metabolic pathways (map01100)

Comment:
* Complex I in the electron transport chain.
